CTNNAL1: pathway-derived functional interactions
Reactome functional interaction network. Organism: Homo sapiens.

- CTNNAL1 is functionally linked, without direction, to [same complex] CDH1, CDH10, CDH11, CDH12, CDH13, CDH15, CDH16, CDH17, CDH18, CDH19, CDH20, CDH22, CDH23, CDH24, CDH3, CDH4, CDH5, CDH6, CDH7, CDH8, CDH9, CDHR1, CDHR2, CELSR1, CELSR2, CELSR3, CTNNB1, DCHS1, FAT1, FAT2, PCDH1, PCDH10, PCDH11X, PCDH11Y, PCDH12, PCDH15, PCDH20, PCDH7, PCDH8, PCDH9, PCDHA1, PCDHA10, PCDHA11, PCDHA12, PCDHA13, PCDHA2, PCDHA3, PCDHA4, PCDHA5, PCDHA6, PCDHA7, PCDHA8, PCDHA9, PCDHAC1, PCDHAC2, PCDHB1, PCDHB10, PCDHB11, PCDHB12, PCDHB13, PCDHB14, PCDHB15, PCDHB16, PCDHB2, PCDHB3, PCDHB4, PCDHB5, PCDHB6, PCDHB7, PCDHB8, PCDHGA1, PCDHGA10, PCDHGA11, PCDHGA12, PCDHGA2, PCDHGA3, PCDHGA5, PCDHGA6, PCDHGA7, PCDHGA8, PCDHGB1, PCDHGB2, PCDHGB4, PCDHGB6, PCDHGB7, PCDHGC3, PCDHGC4, PCDHGC5.